vinclozolin
Rodentia, Comparative Toxicogenomics Database, MeSH C025643

Interactions in context:
- vinclozolin binds to and results in increased activity of NR1I2 protein (PMID 16054614)
